Pathway: L-proline biosynthesis
Organism: Oleidesulfovibrio alaskensis (strain ATCC BAA-1058 / DSM 17464 / G20) (Desulfovibrio alaskensis)

Class: Amino-acid biosynthesis

Sub-pathway: L-glutamate 5-semialdehyde from L-glutamate
Step 1 of 2: Glutamate 5-kinase, gene proB (Dde_2689), UniProt Q30XW1, EC 2.7.2.11
  L-glutamate + ATP = L-glutamyl 5-phosphate + ADP [RHEA:14877]
  Location: Cytoplasm
  Function: Catalyzes the transfer of a phosphate group to glutamate to form L-glutamate 5-phosphate.
  Evidence for the pathway: by sequence model
Step 2 of 2: Gamma-glutamyl phosphate reductase, gene proA (Dde_1633), UniProt Q311G6, EC 1.2.1.41
  L-glutamate 5-semialdehyde + phosphate + NADP(+) = L-glutamyl 5-phosphate + NADPH + H(+) [RHEA:19541]
  Location: Cytoplasm
  Function: Catalyzes the NADPH-dependent reduction of L-glutamate 5-phosphate into L-glutamate 5-semialdehyde and phosphate. The product spontaneously undergoes cyclization to form 1-pyrroline-5-carboxylate.
  Evidence for the pathway: by sequence model
